# Module M4: short-chain fatty acid metabolic process

Organism: Escherichia coli str. K-12 substr. MG1655
Source: Abasy Atlas
Method: natural decomposition of the regulatory network into locally independent modules

Genes:
- atoA: acetyl-CoA:acetoacetyl-CoA transferase, β subunit
- atoB: AtoB
- atoC: AtoC transcriptional activator; Az protein inhibitor of ODC
- atoD: acetyl-CoA:acetoacetyl-CoA transferase, α subunit
- atoE: predicted short chain fatty acid transporter

Enriched processes: short-chain fatty acid metabolic process (GO:0046459, q = 1.0e-04)
